PET309 (SGD:S000004057)
GO-CAM causal activity model. Organism: Saccharomyces cerevisiae S288C.

Annotated activities:
- PET309 has mRNA binding [direct assay: PMID 25181249]
- PET309 acts in mitochondrial respiratory chain complex IV assembly [mutant phenotype: PMID 7664742]
- PET309 has translation activator activity; part of positive regulation of mitochondrial translational initiation (primary input COX1); primary input PET309 [mutant phenotype: PMID 7664742]
Other statements:
- PET309 (located in mitochondrial inner membrane) [direct assay: PMID 9692914]
- PET309 (located in mitochondrion) [high throughput direct assay: PMID 16823961]